Ortholog: large subunit ribosomal protein L15e
KEGG ortholog K02877
Symbol: RP-L15e, RPL15

Pathways:
Ribosome (map03010)
Coronavirus disease - COVID-19 (map05171)

Diseases:
Diamond-Blackfan anemia (H00237)

Functional classification:
KEGG Orthology (KO) > Brite Hierarchies > Protein families: genetic information processing > Ribosome
Ribosome > Ribosomal proteins > Eukaryotes > Large subunit
Ribosome > Ribosomal proteins > Archaea > Large subunit
Ribosomal proteins [br01610.html] > Ribosomal proteins in prokaryotes and eukaryotes

Genes in model organisms:
Homo sapiens (human): RPL15
Mus musculus (house mouse): Gm10224, Rpl15
Drosophila melanogaster (fruit fly): RpL15
Caenorhabditis elegans (nematode): rpl-15
Saccharomyces cerevisiae (budding yeast): RPL15A, RPL15B
Arabidopsis thaliana (thale cress): AT4G16720, AT4G17390
Rattus norvegicus (rat): Rpl15l3, Rpl15, Rpl15l2, Rpl15l1
Danio rerio (zebrafish): rpl15
Schizosaccharomyces pombe (fission yeast): rpl15, rpl1502
Oryza sativa japonica (Japanese rice): 4333387, 9266562

Cross-references:
COG: COG1632
GO: 0022625

References:
Wang H et al. Overexpression of ribosomal protein L15 is associated with cell proliferation in gastric cancer. BMC Cancer 6:91 (2006) doi:10.1186/1471-2407-6-91
